UBR4 and UBR5 catalyze branched-linked polyubiquitination of substrates, leading to proteasome-mediated degradation of substrates (Human).
Organism: Homo sapiens
Type: Gene Ontology causal activity model
Gene products: UBR4, UBR5, VCP

Activities in causal order:
1. ubiquitin protein ligase activity, enabled by UBR5 [PMID 29033132]
   occurs in: cytoplasm [PMID 29033132]
   part of: protein K48-linked ubiquitination (part of protein branched polyubiquitination (part of cytoplasm protein quality control)) [PMID 29033132]
   provides input for step 2 (UBR4 ubiquitin-ubiquitin ligase activity) [PMID 29033132]

2. ubiquitin-ubiquitin ligase activity, enabled by UBR4 [PMID 40328314]
   occurs in: cytoplasm [PMID 29033132]
   part of: protein K11-linked ubiquitination (part of protein branched polyubiquitination (part of cytoplasm protein quality control)) [PMID 29033132]
   provides input for step 3 (VCP ubiquitin-modified protein reader activity) [PMID 29033132]

3. ubiquitin-modified protein reader activity, enabled by VCP [PMID 29033132]
   occurs in: cytoplasm [PMID 27753622]
   part of: cytoplasm protein quality control [PMID 29033132]
   provides input for step 4 (proteasome core complex endopeptidase activity) [PMID 29033132]

4. endopeptidase activity, enabled by proteasome core complex [PMID 34711951]
   occurs in: cytoplasm [PMID 29033132]
   part of: proteasomal protein catabolic process [PMID 34711951]